# ICD-10 International Classification of Diseases (part 6 of 14)
KEGG BRITE hierarchy br08410

12. Diseases of the skin and subcutaneous tissue (L00-L99)
    L21.9  Seborrhoeic dermatitis, unspecified
  L22  Diaper [napkin] dermatitis
  L23  Allergic contact dermatitis
    L23.0  Allergic contact dermatitis due to metals
    L23.1  Allergic contact dermatitis due to adhesives
    L23.2  Allergic contact dermatitis due to cosmetics
    L23.3  Allergic contact dermatitis due to drugs in contact with skin
    L23.4  Allergic contact dermatitis due to dyes
    L23.5  Allergic contact dermatitis due to other chemical products
    L23.6  Allergic contact dermatitis due to food in contact with skin
    L23.7  Allergic contact dermatitis due to plants, except food
    L23.8  Allergic contact dermatitis due to other agents
    L23.9  Allergic contact dermatitis, unspecified cause
  L24  Irritant contact dermatitis
    L24.0  Irritant contact dermatitis due to detergents
    L24.1  Irritant contact dermatitis due to oils and greases
    L24.2  Irritant contact dermatitis due to solvents
    L24.3  Irritant contact dermatitis due to cosmetics
    L24.4  Irritant contact dermatitis due to drugs in contact with skin
    L24.5  Irritant contact dermatitis due to other chemical products
    L24.6  Irritant contact dermatitis due to food in contact with skin
    L24.7  Irritant contact dermatitis due to plants, except food
    L24.8  Irritant contact dermatitis due to other agents
    L24.9  Irritant contact dermatitis, unspecified cause
  L25  Unspecified contact dermatitis
    L25.0  Unspecified contact dermatitis due to cosmetics
    L25.1  Unspecified contact dermatitis due to drugs in contact with skin
    L25.2  Unspecified contact dermatitis due to dyes
    L25.3  Unspecified contact dermatitis due to other chemical products
    L25.4  Unspecified contact dermatitis due to food in contact with skin
    L25.5  Unspecified contact dermatitis due to plants, except food
    L25.8  Unspecified contact dermatitis due to other agents
    L25.9  Unspecified contact dermatitis, unspecified cause
  L26  Exfoliative dermatitis
  L27  Dermatitis due to substances taken internally
    L27.0  Generalized skin eruption due to drugs and medicaments
    L27.1  Localized skin eruption due to drugs and medicaments
    L27.2  Dermatitis due to ingested food
    L27.8  Dermatitis due to other substances taken internally
    L27.9  Dermatitis due to unspecified substance taken internally
  L28  Lichen simplex chronicus and prurigo
    L28.0  Lichen simplex chronicus
    L28.1  Prurigo nodularis
    L28.2  Other prurigo
  L29  Pruritus
    L29.0  Pruritus ani
    L29.1  Pruritus scroti
    L29.2  Pruritus vulvae
    L29.3  Anogenital pruritus, unspecified
    L29.8  Other pruritus
    L29.9  Pruritus, unspecified
  L30  Other dermatitis
    L30.0  Nummular dermatitis
    L30.1  Dyshidrosis [pompholyx]
    L30.2  Cutaneous autosensitization
    L30.3  Infective dermatitis
    L30.4  Erythema intertrigo
    L30.5  Pityriasis alba
    L30.8  Other specified dermatitis
    L30.9  Dermatitis, unspecified
L40-L45  Papulosquamous disorders
  L40  Psoriasis
    L40.0  Psoriasis vulgaris
    L40.1  Generalized pustular psoriasis
    L40.2  Acrodermatitis continua
    L40.3  Pustulosis palmaris et plantaris
    L40.4  Guttate psoriasis
    L40.5  Arthropathic psoriasis
    L40.8  Other psoriasis
    L40.9  Psoriasis, unspecified
  L41  Parapsoriasis
    L41.0  Pityriasis lichenoides et varioliformis acuta
    L41.1  Pityriasis lichenoides chronica
    L41.2  Lymphomatoid papulosis
    L41.3  Small plaque parapsoriasis
    L41.4  Large plaque parapsoriasis
    L41.5  Retiform parapsoriasis
    L41.8  Other parapsoriasis
    L41.9  Parapsoriasis, unspecified
  L42  Pityriasis rosea
  L43  Lichen planus
    L43.0  Hypertrophic lichen planus
    L43.1  Bullous lichen planus
    L43.2  Lichenoid drug reaction
    L43.3  Subacute (active) lichen planus
    L43.8  Other lichen planus
    L43.9  Lichen planus, unspecified
  L44  Other papulosquamous disorders
    L44.0  Pityriasis rubra pilaris
    L44.1  Lichen nitidus
    L44.2  Lichen striatus
    L44.3  Lichen ruber moniliformis
    L44.4  Infantile papular acrodermatitis [Giannotti-Crosti]
    L44.8  Other specified papulosquamous disorders
    L44.9  Papulosquamous disorder, unspecified
  L45  Papulosquamous disorders in diseases classified elsewhere
L50-L54  Urticaria and erythema
  L50  Urticaria
    L50.0  Allergic urticaria
    L50.1  Idiopathic urticaria
    L50.2  Urticaria due to cold and heat
    L50.3  Dermatographic urticaria
    L50.4  Vibratory urticaria
    L50.5  Cholinergic urticaria
    L50.6  Contact urticaria
    L50.8  Other urticaria
    L50.9  Urticaria, unspecified
  L51  Erythema multiforme
    L51.0  Nonbullous erythema multiforme
    L51.1  Bullous erythema multiforme
    L51.2  Toxic epidermal necrolysis [Lyell]
    L51.8  Other erythema multiforme
    L51.9  Erythema multiforme, unspecified
  L52  Erythema nodosum
  L53  Other erythematous conditions
    L53.0  Toxic erythema
    L53.1  Erythema annulare centrifugum
    L53.2  Erythema marginatum
    L53.3  Other chronic figurate erythema
    L53.8  Other specified erythematous conditions
    L53.9  Erythematous condition, unspecified
  L54  Erythema in diseases classified elsewhere
    L54.0  Erythema marginatum in acute rheumatic fever
    L54.8  Erythema in other diseases classified elsewhere
L55-L59  Radiation-related disorders of the skin and subcutaneous tissue
  L55  Sunburn
    L55.0  Sunburn of first degree
    L55.1  Sunburn of second degree
    L55.2  Sunburn of third degree
    L55.8  Other sunburn
    L55.9  Sunburn, unspecified
  L56  Other acute skin changes due to ultraviolet radiation
    L56.0  Drug phototoxic response
    L56.1  Drug photoallergic response
    L56.2  Photocontact dermatitis [berloque dermatitis]
    L56.3  Solar urticaria
    L56.4  Polymorphous light eruption
    L56.8  Other specified acute skin changes due to ultraviolet radiation
    L56.9  Acute skin change due to ultraviolet radiation, unspecified
  L57  Skin changes due to chronic exposure to nonionizing radiation
    L57.0  Actinic keratosis
    L57.1  Actinic reticuloid
    L57.2  Cutis rhomboidalis nuchae
    L57.3  Poikiloderma of Civatte
    L57.4  Cutis laxa senilis
    L57.5  Actinic granuloma
    L57.8  Other skin changes due to chronic exposure to nonionizing radiation
    L57.9  Skin changes due to chronic exposure to nonionizing radiation, unspecified
  L58  Radiodermatitis
    L58.0  Acute radiodermatitis
    L58.1  Chronic radiodermatitis
    L58.9  Radiodermatitis, unspecified
  L59  Other disorders of skin and subcutaneous tissue related to radiation
    L59.0  Erythema ab igne [dermatitis ab igne]
    L59.8  Other specified disorders of skin and subcutaneous tissue related to radiation
    L59.9  Disorder of skin and subcutaneous tissue related to radiation, unspecified
L60-L75  Disorders of skin appendages
  L60  Nail disorders
    L60.0  Ingrowing nail
    L60.1  Onycholysis
    L60.2  Onychogryphosis
    L60.3  Nail dystrophy
    L60.4  Beau lines
    L60.5  Yellow nail syndrome
    L60.8  Other nail disorders
    L60.9  Nail disorder, unspecified
  L62  Nail disorders in diseases classified elsewhere
    L62.0  Clubbed nail pachydermoperiostosis
    L62.8  Nail disorders in other diseases classified elsewhere
  L63  Alopecia areata
    L63.0  Alopecia (capitis) totalis
    L63.1  Alopecia universalis
    L63.2  Ophiasis
    L63.8  Other alopecia areata
    L63.9  Alopecia areata, unspecified
  L64  Androgenic alopecia
    L64.0  Drug-induced androgenic alopecia
    L64.8  Other androgenic alopecia
    L64.9  Androgenic alopecia, unspecified
  L65  Other nonscarring hair loss
    L65.0  Telogen effluvium
    L65.1  Anagen effluvium
    L65.2  Alopecia mucinosa
    L65.8  Other specified nonscarring hair loss
    L65.9  Nonscarring hair loss, unspecified
  L66  Cicatricial alopecia [scarring hair loss]
    L66.0  Pseudopelade
    L66.1  Lichen planopilaris
    L66.2  Folliculitis decalvans
    L66.3  Perifolliculitis capitis abscedens
    L66.4  Folliculitis ulerythematosa reticulata
    L66.8  Other cicatricial alopecia
    L66.9  Cicatricial alopecia, unspecified
  L67  Hair colour and hair shaft abnormalities
    L67.0  Trichorrhexis nodosa
    L67.1  Variations in hair colour
    L67.8  Other hair colour and hair shaft abnormalities
    L67.9  Hair colour and hair shaft abnormality, unspecified
  L68  Hypertrichosis
    L68.0  Hirsutism
    L68.1  Acquired hypertrichosis lanuginosa
    L68.2  Localized hypertrichosis
    L68.3  Polytrichia
    L68.8  Other hypertrichosis
    L68.9  Hypertrichosis, unspecified
  L70  Acne
    L70.0  Acne vulgaris
    L70.1  Acne conglobata
    L70.2  Acne varioliformis
    L70.3  Acne tropica
    L70.4  Infantile acne
    L70.5  Acné excoriée des jeunes filles
    L70.8  Other acne
    L70.9  Acne, unspecified
  L71  Rosacea
    L71.0  Perioral dermatitis
    L71.1  Rhinophyma
    L71.8  Other rosacea
    L71.9  Rosacea, unspecified
  L72  Follicular cysts of skin and subcutaneous tissue
    L72.0  Epidermal cyst
    L72.1  Trichilemmal cyst
    L72.2  Steatocystoma multiplex
    L72.8  Other follicular cysts of skin and subcutaneous tissue
    L72.9  Follicular cyst of skin and subcutaneous tissue, unspecified
  L73  Other follicular disorders
    L73.0  Acne keloid
    L73.1  Pseudofolliculitis barbae
    L73.2  Hidradenitis suppurativa
    L73.8  Other specified follicular disorders
    L73.9  Follicular disorder, unspecified
  L74  Eccrine sweat disorders
    L74.0  Miliaria rubra
    L74.1  Miliaria crystallina
    L74.2  Miliaria profunda
    L74.3  Miliaria, unspecified
    L74.4  Anhidrosis
    L74.8  Other eccrine sweat disorders
    L74.9  Eccrine sweat disorder, unspecified
  L75  Apocrine sweat disorders
    L75.0  Bromhidrosis
    L75.1  Chromhidrosis
    L75.2  Apocrine miliaria
    L75.8  Other apocrine sweat disorders
    L75.9  Apocrine sweat disorder, unspecified
L80-L99  Other disorders of the skin and subcutaneous tissue
  L80  Vitiligo
  L81  Other disorders of pigmentation
    L81.0  Postinflammatory hyperpigmentation
    L81.1  Chloasma
    L81.2  Freckles
    L81.3  Café au lait spots
    L81.4  Other melanin hyperpigmentation
    L81.5  Leukoderma, not elsewhere classified
    L81.6  Other disorders of diminished melanin formation
    L81.7  Pigmented purpuric dermatosis
    L81.8  Other specified disorders of pigmentation
    L81.9  Disorder of pigmentation, unspecified
  L82  Seborrhoeic keratosis
  L83  Acanthosis nigricans
  L84  Corns and callosities
  L85  Other epidermal thickening
    L85.0  Acquired ichthyosis
    L85.1  Acquired keratosis [keratoderma] palmaris et plantaris
    L85.2  Keratosis punctata (palmaris et plantaris)
    L85.3  Xerosis cutis
    L85.8  Other specified epidermal thickening
    L85.9  Epidermal thickening, unspecified
  L86  Keratoderma in diseases classified elsewhere
  L87  Transepidermal elimination disorders
    L87.0  Keratosis follicularis et parafollicularis in cutem penetrans [Kyrle]
    L87.1  Reactive perforating collagenosis
    L87.2  Elastosis perforans serpiginosa
    L87.8  Other transepidermal elimination disorders
    L87.9  Transepidermal elimination disorder, unspecified
  L88  Pyoderma gangrenosum
  L89  Decubitus ulcer and pressure area
    L89.0  Stage I decubitus ulcer and pressure area
    L89.1  Stage II decubitus ulcer
    L89.2  Stage III decubitus ulcer
    L89.3  Stage IV decubitus ulcer
    L89.9  Decubitus ulcer and pressure area, unspecified
  L90  Atrophic disorders of skin
    L90.0  Lichen sclerosus et atrophicus
    L90.1  Anetoderma of Schweninger-Buzzi
    L90.2  Anetoderma of Jadassohn-Pellizzari
    L90.3  Atrophoderma of Pasini and Pierini
    L90.4  Acrodermatitis chronica atrophicans
    L90.5  Scar conditions and fibrosis of skin
    L90.6  Striae atrophicae
    L90.8  Other atrophic disorders of skin
    L90.9  Atrophic disorder of skin, unspecified
  L91  Hypertrophic disorders of skin
    L91.0  Hypertrophic scar
    L91.8  Other hypertrophic disorders of skin
    L91.9  Hypertrophic disorder of skin, unspecified
  L92  Granulomatous disorders of skin and subcutaneous tissue
    L92.0  Granuloma annulare
    L92.1  Necrobiosis lipoidica, not elsewhere classified
    L92.2  Granuloma faciale [eosinophilic granuloma of skin]
    L92.3  Foreign body granuloma of skin and subcutaneous tissue
    L92.8  Other granulomatous disorders of skin and subcutaneous tissue
    L92.9  Granulomatous disorder of skin and subcutaneous tissue, unspecified
  L93  Lupus erythematosus
    L93.0  Discoid lupus erythematosus
    L93.1  Subacute cutaneous lupus erythematosus
    L93.2  Other local lupus erythematosus
  L94  Other localized connective tissue disorders
    L94.0  Localized scleroderma [morphea]
    L94.1  Linear scleroderma
    L94.2  Calcinosis cutis
    L94.3  Sclerodactyly
    L94.4  Gottron papules
    L94.5  Poikiloderma vasculare atrophicans
    L94.6  Ainhum
    L94.8  Other specified localized connective tissue disorders
    L94.9  Localized connective tissue disorder, unspecified
  L95  Vasculitis limited to skin, not elsewhere classified
    L95.0  Livedoid vasculitis
    L95.1  Erythema elevatum diutinum
    L95.8  Other vasculitis limited to skin
    L95.9  Vasculitis limited to skin, unspecified
  L97  Ulcer of lower limb, not elsewhere classified
  L98  Other disorders of skin and subcutaneous tissue, not elsewhere classified
    L98.0  Pyogenic granuloma
    L98.1  Factitial dermatitis
    L98.2  Febrile neutrophilic dermatosis [Sweet]
    L98.3  Eosinophilic cellulitis [Wells]
    L98.4  Chronic ulcer of skin, not elsewhere classified
    L98.5  Mucinosis of skin
    L98.6  Other infiltrative disorders of skin and subcutaneous tissue
    L98.8  Other specified disorders of skin and subcutaneous tissue
    L98.9  Disorder of skin and subcutaneous tissue, unspecified
  L99  Other disorders of skin and subcutaneous tissue in diseases classified elsewhere
    L99.0  Amyloidosis of skin
    L99.8  Other specified disorders of skin and subcutaneous tissue in diseases classified elsewhere

13. Diseases of the musculoskeletal system and connective tissue (M00-M99)
M00-M03  Infectious arthropathies
  M00  Pyogenic arthritis
    M00.0  Staphylococcal arthritis and polyarthritis
    M00.1  Pneumococcal arthritis and polyarthritis
    M00.2  Other streptococcal arthritis and polyarthritis
    M00.8  Arthritis and polyarthritis due to other specified bacterial agents
    M00.9  Pyogenic arthritis, unspecified
  M01  Direct infections of joint in infectious and parasitic diseases classified elsewhere
    M01.0  Meningococcal arthritis
    M01.1  Tuberculous arthritis
    M01.2  Arthritis in Lyme disease
    M01.3  Arthritis in other bacterial diseases classified elsewhere
    M01.4  Rubella arthritis
    M01.5  Arthritis in other viral diseases classified elsewhere
    M01.6  Arthritis in mycoses
    M01.8  Arthritis in other infectious and parasitic diseases classified elsewhere
  M02  Reactive arthropathies
    M02.0  Arthropathy following intestinal bypass
    M02.1  Postdysenteric arthropathy
    M02.2  Postimmunization arthropathy
    M02.3  Reiter disease
    M02.8  Other reactive arthropathies
    M02.9  Reactive arthropathy, unspecified
  M03  Postinfective and reactive arthropathies in diseases classified elsewhere
    M03.0  Postmeningococcal arthritis
    M03.1  Postinfective arthropathy in syphilis
    M03.2  Other postinfectious arthropathies in diseases classified elsewhere
    M03.6  Reactive arthropathy in other diseases classified elsewhere
M05-M14  Inflammatory polyarthropathies
  M05  Seropositive rheumatoid arthritis
    M05.0  Felty syndrome
    M05.1  Rheumatoid lung disease
    M05.2  Rheumatoid vasculitis
    M05.3  Rheumatoid arthritis with involvement of other organs and systems
    M05.8  Other seropositive rheumatoid arthritis
    M05.9  Seropositive rheumatoid arthritis, unspecified
  M06  Other rheumatoid arthritis
    M06.0  Seronegative rheumatoid arthritis
    M06.1  Adult-onset Still disease
    M06.2  Rheumatoid bursitis
    M06.3  Rheumatoid nodule
    M06.4  Inflammatory polyarthropathy
    M06.8  Other specified rheumatoid arthritis
    M06.9  Rheumatoid arthritis, unspecified
  M07  Psoriatic and enteropathic arthropathies
    M07.0  Distal interphalangeal psoriatic arthropathy
    M07.1  Arthritis mutilans
    M07.2  Psoriatic spondylitis
    M07.3  Other psoriatic arthropathies
    M07.4  Arthropathy in Crohn disease [regional enteritis]
    M07.5  Arthropathy in ulcerative colitis
    M07.6  Other enteropathic arthropathies
  M08  Juvenile arthritis
    M08.0  Juvenile rheumatoid arthritis
    M08.1  Juvenile ankylosing spondylitis
    M08.2  Juvenile arthritis with systemic onset
    M08.3  Juvenile polyarthritis (seronegative)
    M08.4  Pauciarticular juvenile arthritis
    M08.8  Other juvenile arthritis
    M08.9  Juvenile arthritis, unspecified
  M09  Juvenile arthritis in diseases classified elsewhere
    M09.0  Juvenile arthritis in psoriasis
    M09.1  Juvenile arthritis in Crohn disease [regional enteritis]
    M09.2  Juvenile arthritis in ulcerative colitis
    M09.8  Juvenile arthritis in other diseases classified elsewhere
  M10  Gout
    M10.0  Idiopathic gout
    M10.1  Lead-induced gout
    M10.2  Drug-induced gout
    M10.3  Gout due to impairment of renal function
    M10.4  Other secondary gout
    M10.9  Gout, unspecified
  M11  Other crystal arthropathies
    M11.0  Hydroxyapatite deposition disease
    M11.1  Familial chondrocalcinosis
    M11.2  Other chondrocalcinosis
    M11.8  Other specified crystal arthropathies
    M11.9  Crystal arthropathy, unspecified
  M12  Other specific arthropathies
    M12.0  Chronic postrheumatic arthropathy [Jaccoud]
    M12.1  Kaschin-Beck disease
    M12.2  Villonodular synovitis (pigmented)
    M12.3  Palindromic rheumatism
    M12.4  Intermittent hydrarthrosis
    M12.5  Traumatic arthropathy
    M12.8  Other specific arthropathies, not elsewhere classified
  M13  Other arthritis
    M13.0  Polyarthritis, unspecified
    M13.1  Monoarthritis, not elsewhere classified
    M13.8  Other specified arthritis
    M13.9  Arthritis, unspecified
  M14  Arthropathies in other diseases classified elsewhere
    M14.0  Gouty arthropathy due to enzyme defects and other inherited disorders
    M14.1  Crystal arthropathy in other metabolic disorders
    M14.2  Diabetic arthropathy
    M14.3  Lipoid dermatoarthritis
    M14.4  Arthropathy in amyloidosis
    M14.5  Arthropathies in other endocrine, nutritional and metabolic disorders
    M14.6  Neuropathic arthropathy
    M14.8  Arthropathies in other specified diseases classified elsewhere
M15-M19  Arthrosis
  M15  Polyarthrosis
    M15.0  Primary generalized (osteo)arthrosis
    M15.1  Heberden nodes (with arthropathy)
    M15.2  Bouchard nodes (with arthropathy)
    M15.3  Secondary multiple arthrosis
    M15.4  Erosive (osteo)arthrosis
    M15.8  Other polyarthrosis
    M15.9  Polyarthrosis, unspecified
  M16  Coxarthrosis [arthrosis of hip]
    M16.0  Primary coxarthrosis, bilateral
    M16.1  Other primary coxarthrosis
    M16.2  Coxarthrosis resulting from dysplasia, bilateral
    M16.3  Other dysplastic coxarthrosis
    M16.4  Post-traumatic coxarthrosis, bilateral
    M16.5  Other post-traumatic coxarthrosis
    M16.6  Other secondary coxarthrosis, bilateral
    M16.7  Other secondary coxarthrosis
    M16.9  Coxarthrosis, unspecified
  M17  Gonarthrosis [arthrosis of knee]
    M17.0  Primary gonarthrosis, bilateral
    M17.1  Other primary gonarthrosis
    M17.2  Post-traumatic gonarthrosis, bilateral
    M17.3  Other post-traumatic gonarthrosis
    M17.4  Other secondary gonarthrosis, bilateral
    M17.5  Other secondary gonarthrosis
    M17.9  Gonarthrosis, unspecified
  M18  Arthrosis of first carpometacarpal joint
    M18.0  Primary arthrosis of first carpometacarpal joints, bilateral
    M18.1  Other primary arthrosis of first carpometacarpal joint
    M18.2  Post-traumatic arthrosis of first carpometacarpal joints, bilateral
    M18.3  Other post-traumatic arthrosis of first carpometacarpal joint
    M18.4  Other secondary arthrosis of first carpometacarpal joints, bilateral
    M18.5  Other secondary arthrosis of first carpometacarpal joint
    M18.9  Arthrosis of first carpometacarpal joint, unspecified
  M19  Other arthrosis
    M19.0  Primary arthrosis of other joints
    M19.1  Post-traumatic arthrosis of other joints
    M19.2  Other secondary arthrosis
    M19.8  Other specified arthrosis
    M19.9  Arthrosis, unspecified
M20-M25  Other joint disorders
  M20  Acquired deformities of fingers and toes
    M20.0  Deformity of finger(s)
    M20.1  Hallux valgus (acquired)
    M20.2  Hallux rigidus
    M20.3  Other deformity of hallux (acquired)
    M20.4  Other hammer toe(s) (acquired)
    M20.5  Other deformities of toe(s) (acquired)
    M20.6  Acquired deformity of toe(s), unspecified
  M21  Other acquired deformities of limbs
    M21.0  Valgus deformity, not elsewhere classified
    M21.1  Varus deformity, not elsewhere classified
    M21.2  Flexion deformity
    M21.3  Wrist or foot drop (acquired)
    M21.4  Flat foot [pes planus] (acquired)
    M21.5  Acquired clawhand, clubhand, clawfoot and clubfoot
    M21.6  Other acquired deformities of ankle and foot
    M21.7  Unequal limb length (acquired)
    M21.8  Other specified acquired deformities of limbs
    M21.9  Acquired deformity of limb, unspecified
  M22  Disorders of patella
    M22.0  Recurrent dislocation of patella
    M22.1  Recurrent subluxation of patella
    M22.2  Patellofemoral disorders
    M22.3  Other derangements of patella
    M22.4  Chondromalacia patellae
    M22.8  Other disorders of patella
    M22.9  Disorder of patella, unspecified
  M23  Internal derangement of knee
    M23.0  Cystic meniscus
    M23.1  Discoid meniscus (congenital)
    M23.2  Derangement of meniscus due to old tear or injury
    M23.3  Other meniscus derangements
    M23.4  Loose body in knee
    M23.5  Chronic instability of knee
    M23.6  Other spontaneous disruption of ligament(s) of knee
    M23.8  Other internal derangements of knee
    M23.9  Internal derangement of knee, unspecified
  M24  Other specific joint derangements
    M24.0  Loose body in joint
    M24.1  Other articular cartilage disorders
    M24.2  Disorder of ligament
    M24.3  Pathological dislocation and subluxation of joint, not elsewhere classified
    M24.4  Recurrent dislocation and subluxation of joint
    M24.5  Contracture of joint
    M24.6  Ankylosis of joint
    M24.7  Protrusio acetabuli
    M24.8  Other specific joint derangements, not elsewhere classified
    M24.9  Joint derangement, unspecified
  M25  Other joint disorders, not elsewhere classified
    M25.0  Haemarthrosis
    M25.1  Fistula of joint
    M25.2  Flail joint
    M25.3  Other instability of joint
    M25.4  Effusion of joint
    M25.5  Pain in joint
    M25.6  Stiffness of joint, not elsewhere classified
    M25.7  Osteophyte
    M25.8  Other specified joint disorders
    M25.9  Joint disorder, unspecified
M30-M36  Systemic connective tissue disorders
  M30  Polyarteritis nodosa and related conditions
    M30.0  Polyarteritis nodosa
    M30.1  Polyarteritis with lung involvement [Churg-Strauss]
    M30.2  Juvenile polyarteritis
    M30.3  Mucocutaneous lymph node syndrome [Kawasaki]
    M30.8  Other conditions related to polyarteritis nodosa
  M31  Other necrotizing vasculopathies
    M31.0  Hypersensitivity angiitis
    M31.1  Thrombotic microangiopathy
    M31.2  Lethal midline granuloma
    M31.3  Wegener granulomatosis
    M31.4  Aortic arch syndrome [Takayasu]
    M31.5  Giant cell arteritis with polymyalgia rheumatica
    M31.6  Other giant cell arteritis
    M31.7  Microscopic polyangiitis
    M31.8  Other specified necrotizing vasculopathies
    M31.9  Necrotizing vasculopathy, unspecified
  M32  Systemic lupus erythematosus
    M32.0  Drug-induced systemic lupus erythematosus
    M32.1  Systemic lupus erythematosus with organ or system involvement
    M32.8  Other forms of systemic lupus erythematosus
    M32.9  Systemic lupus erythematosus, unspecified
  M33  Dermatopolymyositis
    M33.0  Juvenile dermatomyositis
    M33.1  Other dermatomyositis
    M33.2  Polymyositis
    M33.9  Dermatopolymyositis, unspecified
  M34  Systemic sclerosis
    M34.0  Progressive systemic sclerosis
    M34.1  CR(E)ST syndrome
    M34.2  Systemic sclerosis induced by drugs and chemicals
    M34.8  Other forms of systemic sclerosis
    M34.9  Systemic sclerosis, unspecified
  M35  Other systemic involvement of connective tissue
    M35.0  Sicca syndrome [Sjögren]
    M35.1  Other overlap syndromes
    M35.2  Behçet's disease
    M35.3  Polymyalgia rheumatica
    M35.4  Diffuse (eosinophilic) fasciitis
    M35.5  Multifocal fibrosclerosis
    M35.6  Relapsing panniculitis [Weber-Christian]
    M35.7  Hypermobility syndrome
    M35.8  Other specified systemic involvement of connective tissue
    M35.9  Systemic involvement of connective tissue, unspecified
  M36  Systemic disorders of connective tissue in diseases classified elsewhere
    M36.0  Dermato(poly)myositis in neoplastic disease
    M36.1  Arthropathy in neoplastic disease
    M36.2  Haemophilic arthropathy
    M36.3  Arthropathy in other blood disorders
    M36.4  Arthropathy in hypersensitivity reactions classified elsewhere
    M36.8  Systemic disorders of connective tissue in other diseases classified elsewhere
M40-M43  Deforming dorsopathies
  M40  Kyphosis and lordosis
    M40.0  Postural kyphosis
    M40.1  Other secondary kyphosis
    M40.2  Other and unspecified kyphosis
    M40.3  Flatback syndrome
    M40.4  Other lordosis
    M40.5  Lordosis, unspecified
  M41  Scoliosis
    M41.0  Infantile idiopathic scoliosis
    M41.1  Juvenile idiopathic scoliosis
    M41.2  Other idiopathic scoliosis
    M41.3  Thoracogenic scoliosis
    M41.4  Neuromuscular scoliosis
    M41.5  Other secondary scoliosis
    M41.8  Other forms of scoliosis
    M41.9  Scoliosis, unspecified
  M42  Spinal osteochondrosis
    M42.0  Juvenile osteochondrosis of spine
    M42.1  Adult osteochondrosis of spine
    M42.9  Spinal osteochondrosis, unspecified
  M43  Other deforming dorsopathies
    M43.0  Spondylolysis
    M43.1  Spondylolisthesis
    M43.2  Other fusion of spine
    M43.3  Recurrent atlantoaxial subluxation with myelopathy
    M43.4  Other recurrent atlantoaxial subluxation
    M43.5  Other recurrent vertebral subluxation
    M43.6  Torticollis
    M43.8  Other specified deforming dorsopathies
    M43.9  Deforming dorsopathy, unspecified
M45-M49  Spondylopathies
  M45  Ankylosing spondylitis
  M46  Other inflammatory spondylopathies
    M46.0  Spinal enthesopathy
    M46.1  Sacroiliitis, not elsewhere classified
    M46.2  Osteomyelitis of vertebra
    M46.3  Infection of intervertebral disc (pyogenic)
    M46.4  Discitis, unspecified
    M46.5  Other infective spondylopathies
    M46.8  Other specified inflammatory spondylopathies
    M46.9  Inflammatory spondylopathy, unspecified
  M47  Spondylosis
    M47.0  Anterior spinal and vertebral artery compression syndromes
    M47.1  Other spondylosis with myelopathy
    M47.2  Other spondylosis with radiculopathy
    M47.8  Other spondylosis
    M47.9  Spondylosis, unspecified
  M48  Other spondylopathies
    M48.0  Spinal stenosis
    M48.1  Ankylosing hyperostosis [Forestier]
    M48.2  Kissing spine
    M48.3  Traumatic spondylopathy
    M48.4  Fatigue fracture of vertebra
    M48.5  Collapsed vertebra, not elsewhere classified
    M48.8  Other specified spondylopathies
    M48.9  Spondylopathy, unspecified
  M49  Spondylopathies in diseases classified elsewhere
    M49.0  Tuberculosis of spine
    M49.1  Brucella spondylitis
    M49.2  Enterobacterial spondylitis
    M49.3  Spondylopathy in other infectious and parasitic diseases classified elsewhere
    M49.4  Neuropathic spondylopathy
    M49.5  Collapsed vertebra in diseases classified elsewhere
    M49.8  Spondylopathy in other diseases classified elsewhere
M50-M54  Other dorsopathies
  M50  Cervical disc disorders
    M50.0  Cervical disc disorder with myelopathy
    M50.1  Cervical disc disorder with radiculopathy
    M50.2  Other cervical disc displacement
    M50.3  Other cervical disc degeneration
    M50.8  Other cervical disc disorders
    M50.9  Cervical disc disorder, unspecified
  M51  Other intervertebral disc disorders
    M51.0  Lumbar and other intervertebral disc disorders with myelopathy
    M51.1  Lumbar and other intervertebral disc disorders with radiculopathy
    M51.2  Other specified intervertebral disc displacement
    M51.3  Other specified intervertebral disc degeneration
    M51.4  Schmorl nodes
    M51.8  Other specified intervertebral disc disorders
    M51.9  Intervertebral disc disorder, unspecified
  M53  Other dorsopathies, not elsewhere classified
    M53.0  Cervicocranial syndrome
    M53.1  Cervicobrachial syndrome
    M53.2  Spinal instabilities
    M53.3  Sacrococcygeal disorders, not elsewhere classified
    M53.8  Other specified dorsopathies
    M53.9  Dorsopathy, unspecified
  M54  Dorsalgia
    M54.0  Panniculitis affecting regions of neck and back
    M54.1  Radiculopathy
    M54.2  Cervicalgia
    M54.3  Sciatica
    M54.4  Lumbago with sciatica
    M54.5  Low back pain
    M54.6  Pain in thoracic spine
    M54.8  Other dorsalgia
    M54.9  Dorsalgia, unspecified
M60-M63  Disorders of muscles
  M60  Myositis
    M60.0  Infective myositis
    M60.1  Interstitial myositis
    M60.2  Foreign body granuloma of soft tissue, not elsewhere classified
    M60.8  Other myositis
    M60.9  Myositis, unspecified
  M61  Calcification and ossification of muscle
    M61.0  Myositis ossificans traumatica
    M61.1  Myositis ossificans progressiva
    M61.2  Paralytic calcification and ossification of muscle
    M61.3  Calcification and ossification of muscles associated with burns
    M61.4  Other calcification of muscle
    M61.5  Other ossification of muscle
    M61.9  Calcification and ossification of muscle, unspecified
  M62  Other disorders of muscle
    M62.0  Diastasis of muscle
    M62.1  Other rupture of muscle (nontraumatic)
    M62.2  Ischaemic infarction of muscle
    M62.3  Immobility syndrome (paraplegic)
    M62.4  Contracture of muscle
    M62.5  Muscle wasting and atrophy, not elsewhere classified
    M62.6  Muscle strain
    M62.8  Other specified disorders of muscle
    M62.9  Disorder of muscle, unspecified
  M63  Disorders of muscle in diseases classified elsewhere
    M63.0  Myositis in bacterial diseases classified elsewhere
    M63.1  Myositis in protozoal and parasitic infections classified elsewhere
    M63.2  Myositis in other infectious diseases classified elsewhere
    M63.3  Myositis in sarcoidosis
    M63.8  Other disorders of muscle in diseases classified elsewhere
M65-M68  Disorders of synovium and tendon
  M65  Synovitis and tenosynovitis
    M65.0  Abscess of tendon sheath
    M65.1  Other infective (teno)synovitis
    M65.2  Calcific tendinitis
    M65.3  Trigger finger
    M65.4  Radial styloid tenosynovitis [de Quervain]
    M65.8  Other synovitis and tenosynovitis
    M65.9  Synovitis and tenosynovitis, unspecified
  M66  Spontaneous rupture of synovium and tendon
    M66.0  Rupture of popliteal cyst
    M66.1  Rupture of synovium
    M66.2  Spontaneous rupture of extensor tendons
    M66.3  Spontaneous rupture of flexor tendons
    M66.4  Spontaneous rupture of other tendons
    M66.5  Spontaneous rupture of unspecified tendon
  M67  Other disorders of synovium and tendon
    M67.0  Short Achilles tendon (acquired)
    M67.1  Other contracture of tendon (sheath)
    M67.2  Synovial hypertrophy, not elsewhere classified
    M67.3  Transient synovitis
    M67.4  Ganglion
    M67.8  Other specified disorders of synovium and tendon
    M67.9  Disorder of synovium and tendon, unspecified
  M68  Disorders of synovium and tendon in diseases classified elsewhere
    M68.0  Synovitis and tenosynovitis in bacterial diseases classified elsewhere
    M68.8  Other disorders of synovium and tendon in diseases classified elsewhere
M70-M79  Other soft tissue disorders
  M70  Soft tissue disorders related to use, overuse and pressure
    M70.0  Chronic crepitant synovitis of hand and wrist
    M70.1  Bursitis of hand
    M70.2  Olecranon bursitis
    M70.3  Other bursitis of elbow
    M70.4  Prepatellar bursitis
    M70.5  Other bursitis of knee
    M70.6  Trochanteric bursitis
    M70.7  Other bursitis of hip
    M70.8  Other soft tissue disorders related to use, overuse and pressure
    M70.9  Unspecified soft tissue disorder related to use, overuse and pressure
  M71  Other bursopathies
    M71.0  Abscess of bursa
    M71.1  Other infective bursitis
    M71.2  Synovial cyst of popliteal space [Baker]
    M71.3  Other bursal cyst
    M71.4  Calcium deposit in bursa
    M71.5  Other bursitis, not elsewhere classified
    M71.8  Other specified bursopathies
    M71.9  Bursopathy, unspecified
  M72  Fibroblastic disorders
    M72.0  Palmar fascial fibromatosis [Dupuytren]
    M72.1  Knuckle pads
    M72.2  Plantar fascial fibromatosis
    M72.4  Pseudosarcomatous fibromatosis
    M72.6  Necrotizing fasciitis
    M72.8  Other fibroblastic disorders
    M72.9  Fibroblastic disorder, unspecified
  M73  Soft tissue disorders in diseases classified elsewhere
    M73.0  Gonococcal bursitis
    M73.1  Syphilitic bursitis
    M73.8  Other soft tissue disorders in diseases classified elsewhere
  M75  Shoulder lesions
    M75.0  Adhesive capsulitis of shoulder
    M75.1  Rotator cuff syndrome
    M75.2  Bicipital tendinitis
    M75.3  Calcific tendinitis of shoulder
    M75.4  Impingement syndrome of shoulder
    M75.5  Bursitis of shoulder
    M75.8  Other shoulder lesions
    M75.9  Shoulder lesion, unspecified
  M76  Enthesopathies of lower limb, excluding foot
    M76.0  Gluteal tendinitis
    M76.1  Psoas tendinitis
    M76.2  Iliac crest spur
    M76.3  Iliotibial band syndrome
    M76.4  Tibial collateral bursitis [Pellegrini-Stieda]
    M76.5  Patellar tendinitis
    M76.6  Achilles tendinitis
    M76.7  Peroneal tendinitis
    M76.8  Other enthesopathies of lower limb, excluding foot
    M76.9  Enthesopathy of lower limb, unspecified
  M77  Other enthesopathies
    M77.0  Medial epicondylitis
    M77.1  Lateral epicondylitis
    M77.2  Periarthritis of wrist
    M77.3  Calcaneal spur
    M77.4  Metatarsalgia
    M77.5  Other enthesopathy of foot
    M77.8  Other enthesopathies, not elsewhere classified
    M77.9  Enthesopathy, unspecified
  M79  Other soft tissue disorders, not elsewhere classified
    M79.0  Rheumatism, unspecified
    M79.1  Myalgia
    M79.2  Neuralgia and neuritis, unspecified
    M79.3  Panniculitis, unspecified
    M79.4  Hypertrophy of (infrapatellar) fat pad
    M79.5  Residual foreign body in soft tissue
    M79.6  Pain in limb
    M79.7  Fibromyalgia
    M79.8  Other specified soft tissue disorders
    M79.9  Soft tissue disorder, unspecified
M80-M85  Disorders of bone density and structure
  M80  Osteoporosis with pathological fracture
    M80.0  Postmenopausal osteoporosis with pathological fracture
    M80.1  Postoophorectomy osteoporosis with pathological fracture
    M80.2  Osteoporosis of disuse with pathological fracture
    M80.3  Postsurgical malabsorption osteoporosis with pathological fracture
    M80.4  Drug-induced osteoporosis with pathological fracture
    M80.5  Idiopathic osteoporosis with pathological fracture
    M80.8  Other osteoporosis with pathological fracture
    M80.9  Unspecified osteoporosis with pathological fracture
  M81  Osteoporosis without pathological fracture
    M81.0  Postmenopausal osteoporosis
    M81.1  Postoophorectomy osteoporosis
    M81.2  Osteoporosis of disuse
    M81.3  Postsurgical malabsorption osteoporosis
    M81.4  Drug-induced osteoporosis
    M81.5  Idiopathic osteoporosis
    M81.6  Localized osteoporosis [Lequesne]
    M81.8  Other osteoporosis
    M81.9  Osteoporosis, unspecified
  M82  Osteoporosis in diseases classified elsewhere
    M82.0  Osteoporosis in multiple myelomatosis
    M82.1  Osteoporosis in endocrine disorders
    M82.8  Osteoporosis in other diseases classified elsewhere
  M83  Adult osteomalacia
    M83.0  Puerperal osteomalacia
    M83.1  Senile osteomalacia
    M83.2  Adult osteomalacia due to malabsorption
    M83.3  Adult osteomalacia due to malnutrition
    M83.4  Aluminium bone disease
    M83.5  Other drug-induced osteomalacia in adults
    M83.8  Other adult osteomalacia
    M83.9  Adult osteomalacia, unspecified
  M84  Disorders of continuity of bone
    M84.0  Malunion of fracture
    M84.1  Nonunion of fracture [pseudarthrosis]
    M84.2  Delayed union of fracture
    M84.3  Stress fracture, not elsewhere classified
    M84.4  Pathological fracture, not elsewhere classified
    M84.8  Other disorders of continuity of bone
    M84.9  Disorder of continuity of bone, unspecified
  M85  Other disorders of bone density and structure
    M85.0  Fibrous dysplasia (monostotic)
    M85.1  Skeletal fluorosis
    M85.2  Hyperostosis of skull
    M85.3  Osteitis condensans
    M85.4  Solitary bone cyst
    M85.5  Aneurysmal bone cyst
    M85.6  Other cyst of bone
    M85.8  Other specified disorders of bone density and structure
    M85.9  Disorder of bone density and structure, unspecified
M86-M90  Other osteopathies
  M86  Osteomyelitis
    M86.0  Acute haematogenous osteomyelitis
    M86.1  Other acute osteomyelitis
    M86.2  Subacute osteomyelitis
    M86.3  Chronic multifocal osteomyelitis
    M86.4  Chronic osteomyelitis with draining sinus
    M86.5  Other chronic haematogenous osteomyelitis
    M86.6  Other chronic osteomyelitis
    M86.8  Other osteomyelitis
    M86.9  Osteomyelitis, unspecified
  M87  Osteonecrosis
    M87.0  Idiopathic aseptic necrosis of bone
    M87.1  Osteonecrosis due to drugs
    M87.2  Osteonecrosis due to previous trauma
    M87.3  Other secondary osteonecrosis
    M87.8  Other osteonecrosis
    M87.9  Osteonecrosis, unspecified
  M88  Paget disease of bone [osteitis deformans]
    M88.0  Paget disease of skull
    M88.8  Paget disease of other bones
    M88.9  Paget disease of bone, unspecified
  M89  Other disorders of bone
    M89.0  Algoneurodystrophy
    M89.1  Epiphyseal arrest
    M89.2  Other disorders of bone development and growth
    M89.3  Hypertrophy of bone
    M89.4  Other hypertrophic osteoarthropathy
    M89.5  Osteolysis
    M89.6  Osteopathy after poliomyelitis
    M89.8  Other specified disorders of bone
    M89.9  Disorder of bone, unspecified
  M90  Osteopathies in diseases classified elsewhere
    M90.0  Tuberculosis of bone
    M90.1  Periostitis in other infectious diseases classified elsewhere
    M90.2  Osteopathy in other infectious diseases classified elsewhere
    M90.3  Osteonecrosis in caisson disease
    M90.4  Osteonecrosis due to haemoglobinopathy
    M90.5  Osteonecrosis in other diseases classified elsewhere
    M90.6  Osteitis deformans in neoplastic disease
    M90.7  Fracture of bone in neoplastic disease
    M90.8  Osteopathy in other diseases classified elsewhere
M91-M94  Chondropathies
  M91  Juvenile osteochondrosis of hip and pelvis
    M91.0  Juvenile osteochondrosis of pelvis
    M91.1  Juvenile osteochondrosis of head of femur [Legg-Calvé-Perthes]
    M91.2  Coxa plana
    M91.3  Pseudocoxalgia
    M91.8  Other juvenile osteochondrosis of hip and pelvis
    M91.9  Juvenile osteochondrosis of hip and pelvis, unspecified
  M92  Other juvenile osteochondrosis
    M92.0  Juvenile osteochondrosis of humerus
    M92.1  Juvenile osteochondrosis of radius and ulna
    M92.2  Juvenile osteochondrosis of hand
    M92.3  Other juvenile osteochondrosis of upper limb
    M92.4  Juvenile osteochondrosis of patella
    M92.5  Juvenile osteochondrosis of tibia and fibula
    M92.6  Juvenile osteochondrosis of tarsus
    M92.7  Juvenile osteochondrosis of metatarsus
    M92.8  Other specified juvenile osteochondrosis
    M92.9  Juvenile osteochondrosis, unspecified
  M93  Other osteochondropathies
    M93.0  Slipped upper femoral epiphysis (nontraumatic)
    M93.1  Kienböck's disease of adults
    M93.2  Osteochondritis dissecans
    M93.8  Other specified osteochondropathies
    M93.9  Osteochondropathy, unspecified
  M94  Other disorders of cartilage
    M94.0  Chondrocostal junction syndrome [Tietze]
    M94.1  Relapsing polychondritis
    M94.2  Chondromalacia
    M94.3  Chondrolysis
    M94.8  Other specified disorders of cartilage
    M94.9  Disorder of cartilage, unspecified
M95-M99  Other disorders of the musculoskeletal system and connective tissue
  M95  Other acquired deformities of musculoskeletal system and connective tissue
    M95.0  Acquired deformity of nose
    M95.1  Cauliflower ear
    M95.2  Other acquired deformity of head
    M95.3  Acquired deformity of neck
    M95.4  Acquired deformity of chest and rib
    M95.5  Acquired deformity of pelvis
    M95.8  Other specified acquired deformities of musculoskeletal system
    M95.9  Acquired deformity of musculoskeletal system, unspecified
  M96  Postprocedural musculoskeletal disorders, not elsewhere classified
    M96.0  Pseudarthrosis after fusion or arthrodesis
    M96.1  Postlaminectomy syndrome, not elsewhere classified
    M96.2  Postradiation kyphosis
    M96.3  Postlaminectomy kyphosis
    M96.4  Postsurgical lordosis
    M96.5  Postradiation scoliosis
    M96.6  Fracture of bone following insertion of orthopaedic implant, joint prosthesis, or bone plate
    M96.8  Other postprocedural musculoskeletal disorders
    M96.9  Postprocedural musculoskeletal disorder, unspecified
  M99  Biomechanical lesions, not elsewhere classified
    M99.0  Segmental and somatic dysfunction
    M99.1  Subluxation complex (vertebral)
    M99.2  Subluxation stenosis of neural canal
    M99.3  Osseous stenosis of neural canal
    M99.4  Connective tissue stenosis of neural canal
    M99.5  Intervertebral disc stenosis of neural canal
    M99.6  Osseous and subluxation stenosis of intervertebral foramina
    M99.7  Connective tissue and disc stenosis of intervertebral foramina
    M99.8  Other biomechanical lesions
    M99.9  Biomechanical lesion, unspecified

14. Diseases of the genitourinary system (N00-N99)
N00-N08  Glomerular diseases
  N00  Acute nephritic syndrome
    N00.0  Acute nephritic syndrome: Minor glomerular abnormality
    N00.1  Acute nephritic syndrome: Focal and segmental glomerular lesions
    N00.2  Acute nephritic syndrome: Diffuse membranous glomerulonephritis
    N00.3  Acute nephritic syndrome: Diffuse mesangial proliferative glomerulonephritis
    N00.4  Acute nephritic syndrome: Diffuse endocapillary proliferative glomerulonephritis
    N00.5  Acute nephritic syndrome: Diffuse mesangiocapillary glomerulonephritis
    N00.6  Acute nephritic syndrome: Dense deposit disease
    N00.7  Acute nephritic syndrome: Diffuse crescentic glomerulonephritis
    N00.8  Acute nephritic syndrome: Other
    N00.9  Acute nephritic syndrome: Unspecified
  N01  Rapidly progressive nephritic syndrome
    N01.0  Rapidly progressive nephritic syndrome: Minor glomerular abnormality
    N01.1  Rapidly progressive nephritic syndrome: Focal and segmental glomerular lesions
    N01.2  Rapidly progressive nephritic syndrome: Diffuse membranous glomerulonephritis
    N01.3  Rapidly progressive nephritic syndrome: Diffuse mesangial proliferative glomerulonephritis
    N01.4  Rapidly progressive nephritic syndrome: Diffuse endocapillary proliferative glomerulonephritis
    N01.5  Rapidly progressive nephritic syndrome: Diffuse mesangiocapillary glomerulonephritis
    N01.6  Rapidly progressive nephritic syndrome: Dense deposit disease
    N01.7  Rapidly progressive nephritic syndrome: Diffuse crescentic glomerulonephritis
    N01.8  Rapidly progressive nephritic syndrome: Other
    N01.9  Rapidly progressive nephritic syndrome: Unspecified
  N02  Recurrent and persistent haematuria
    N02.0  Recurrent and persistent haematuria: Minor glomerular abnormality
    N02.1  Recurrent and persistent haematuria: Focal and segmental glomerular lesions
    N02.2  Recurrent and persistent haematuria: Diffuse membranous glomerulonephritis
    N02.3  Recurrent and persistent haematuria: Diffuse mesangial proliferative glomerulonephritis
    N02.4  Recurrent and persistent haematuria: Diffuse endocapillary proliferative glomerulonephritis
    N02.5  Recurrent and persistent haematuria: Diffuse mesangiocapillary glomerulonephritis
    N02.6  Recurrent and persistent haematuria: Dense deposit disease
    N02.7  Recurrent and persistent haematuria: Diffuse crescentic glomerulonephritis
    N02.8  Recurrent and persistent haematuria: Other
    N02.9  Recurrent and persistent haematuria: Unspecified
  N03  Chronic nephritic syndrome
    N03.0  Chronic nephritic syndrome: Minor glomerular abnormality
    N03.1  Chronic nephritic syndrome: Focal and segmental glomerular lesions
    N03.2  Chronic nephritic syndrome: Diffuse membranous glomerulonephritis
    N03.3  Chronic nephritic syndrome: Diffuse mesangial proliferative glomerulonephritis
    N03.4  Chronic nephritic syndrome: Diffuse endocapillary proliferative glomerulonephritis
    N03.5  Chronic nephritic syndrome: Diffuse mesangiocapillary glomerulonephritis
    N03.6  Chronic nephritic syndrome: Dense deposit disease
    N03.7  Chronic nephritic syndrome: Diffuse crescentic glomerulonephritis
    N03.8  Chronic nephritic syndrome: Other
    N03.9  Chronic nephritic syndrome: Unspecified
  N04  Nephrotic syndrome
    N04.0  Nephrotic syndrome: Minor glomerular abnormality
    N04.1  Nephrotic syndrome: Focal and segmental glomerular lesions
    N04.2  Nephrotic syndrome: Diffuse membranous glomerulonephritis
    N04.3  Nephrotic syndrome: Diffuse mesangial proliferative glomerulonephritis
    N04.4  Nephrotic syndrome: Diffuse endocapillary proliferative glomerulonephritis
    N04.5  Nephrotic syndrome: Diffuse mesangiocapillary glomerulonephritis
    N04.6  Nephrotic syndrome: Dense deposit disease
    N04.7  Nephrotic syndrome: Diffuse crescentic glomerulonephritis
    N04.8  Nephrotic syndrome: Other
    N04.9  Nephrotic syndrome: Unspecified
  N05  Unspecified nephritic syndrome
    N05.0  Unspecified nephritic syndrome: Minor glomerular abnormality
    N05.1  Unspecified nephritic syndrome: Focal and segmental glomerular lesions
    N05.2  Unspecified nephritic syndrome: Diffuse membranous glomerulonephritis
    N05.3  Unspecified nephritic syndrome: Diffuse mesangial proliferative glomerulonephritis
    N05.4  Unspecified nephritic syndrome: Diffuse endocapillary proliferative glomerulonephritis
    N05.5  Unspecified nephritic syndrome: Diffuse mesangiocapillary glomerulonephritis
    N05.6  Unspecified nephritic syndrome: Dense deposit disease
    N05.7  Unspecified nephritic syndrome: Diffuse crescentic glomerulonephritis
    N05.8  Unspecified nephritic syndrome: Other
    N05.9  Unspecified nephritic syndrome: Unspecified
  N06  Isolated proteinuria with specified morphological lesion
    N06.0  Isolated proteinuria with specified morphological lesion: Minor glomerular abnormality
    N06.1  Isolated proteinuria with specified morphological lesion: Focal and segmental glomerular lesions
    N06.2  Isolated proteinuria with specified morphological lesion: Diffuse membranous glomerulonephritis
    N06.3  Isolated proteinuria with specified morphological lesion: Diffuse mesangial proliferative glomerulonephritis
    N06.4  Isolated proteinuria with specified morphological lesion: Diffuse endocapillary proliferative glomerulonephritis
    N06.5  Isolated proteinuria with specified morphological lesion: Diffuse mesangiocapillary glomerulonephritis
    N06.6  Isolated proteinuria with specified morphological lesion: Dense deposit disease
    N06.7  Isolated proteinuria with specified morphological lesion: Diffuse crescentic glomerulonephritis
    N06.8  Isolated proteinuria with specified morphological lesion: Other
    N06.9  Isolated proteinuria with specified morphological lesion: Unspecified
  N07  Hereditary nephropathy, not elsewhere classified
    N07.0  Hereditary nephropathy, not elsewhere classified: Minor glomerular abnormality
    N07.1  Hereditary nephropathy, not elsewhere classified: Focal and segmental glomerular lesions
    N07.2  Hereditary nephropathy, not elsewhere classified: Diffuse membranous glomerulonephritis
    N07.3  Hereditary nephropathy, not elsewhere classified: Diffuse mesangial proliferative glomerulonephritis
    N07.4  Hereditary nephropathy, not elsewhere classified: Diffuse endocapillary proliferative glomerulonephritis
    N07.5  Hereditary nephropathy, not elsewhere classified: Diffuse mesangiocapillary glomerulonephritis
    N07.6  Hereditary nephropathy, not elsewhere classified: Dense deposit disease
    N07.7  Hereditary nephropathy, not elsewhere classified: Diffuse crescentic glomerulonephritis
    N07.8  Hereditary nephropathy, not elsewhere classified: Other
    N07.9  Hereditary nephropathy, not elsewhere classified: Unspecified
  N08  Glomerular disorders in diseases classified elsewhere
    N08.0  Glomerular disorders in infectious and parasitic diseases classified elsewhere
    N08.1  Glomerular disorders in neoplastic diseases
    N08.2  Glomerular disorders in blood diseases and disorders involving the immune mechanism
    N08.3  Glomerular disorders in diabetes mellitus
    N08.4  Glomerular disorders in other endocrine, nutritional and metabolic diseases
    N08.5  Glomerular disorders in systemic connective tissue disorders
    N08.8  Glomerular disorders in other diseases classified elsewhere
N10-N16  Renal tubulo-interstitial diseases
  N10  Acute tubulo-interstitial nephritis
  N11  Chronic tubulo-interstitial nephritis
    N11.0  Nonobstructive reflux-associated chronic pyelonephritis
    N11.1  Chronic obstructive pyelonephritis
    N11.8  Other chronic tubulo-interstitial nephritis
    N11.9  Chronic tubulo-interstitial nephritis, unspecified
  N12  Tubulo-interstitial nephritis, not specified as acute or chronic
  N13  Obstructive and reflux uropathy
    N13.0  Hydronephrosis with ureteropelvic junction obstruction
    N13.1  Hydronephrosis with ureteral stricture, not elsewhere classified
    N13.2  Hydronephrosis with renal and ureteral calculous obstruction
    N13.3  Other and unspecified hydronephrosis
    N13.4  Hydroureter
    N13.5  Kinking and stricture of ureter without hydronephrosis
    N13.6  Pyonephrosis
    N13.7  Vesicoureteral-reflux-associated uropathy
    N13.8  Other obstructive and reflux uropathy
    N13.9  Obstructive and reflux uropathy, unspecified
  N14  Drug- and heavy-metal-induced tubulo-interstitial and tubular conditions
    N14.0  Analgesic nephropathy
    N14.1  Nephropathy induced by other drugs, medicaments and biological substances
    N14.2  Nephropathy induced by unspecified drug, medicament or biological substance
    N14.3  Nephropathy induced by heavy metals
    N14.4  Toxic nephropathy, not elsewhere classified
  N15  Other renal tubulo-interstitial diseases
    N15.0  Balkan nephropathy
